Caption: Regulation of receptor activation and signaling by proteolytic processing. (A) Following ligand-receptor complex formation, ADAM10 cleaves the ephrinA5 ligand. This regulated proteolytic event both leads to release from the initial cell–cell adhesion, allowing for growth cone retraction, and is necessary for the transduction of the EphA3 forward signal. (B) Processive cleavage of ephrinB leads to the release of the ephrinB intracellular domain (ICD), which may activate SRC-family kinases to contribute to reverse signaling. On the other hand, cleavage of the EphB2 receptor, in this case by matrix metalloproteases (not pictured), is required for receptor activation in vitro. (C) Regulated proteolysis of DCC occurs by ADAM10-mediated creation of a carboxy-terminal fragment (CTF), followed by γ-secretase mediated intramembrane cleavage releasing DCC ICD. This ICD is competent to translocate to the nucleus when fused with Gal4. The cleavage event by ADAM10 leads to attenuation of neuritogenesis in vitro. (D) Kuzbanian appears to act positively in the Slit-Robo signaling pathway. Based on genetic observations and the abnormal presence of Robo protein on the commissural portions of axons in kuz mutants, we speculate that Kuz may cleave Robo to regulate receptor activity.
Paper: Signaling from Axon Guidance Receptors. Greg J. Bashaw, et al. Cold Spring Harb Perspect Biol. 2010 May;2(5):a001941. PMC2857166, F2
Pathway figure: Regulation of receptor activation and signaling by proteolytic processing
